# Ambasilide (INN)
KEGG drug D09758

## Properties
- Formula: C21H25N3O
- Exact mass: 335.1998
- Mol weight: 335.44

## Efficacy
- Antiarrhythmic, Potassium channel blocker

## Targets
- KCNH2
- KCNQ1

## Classification
- Target-based classification of drugs > Ion channels > Voltage-gated ion channels > Potassium channels > KCNH2
- Target-based classification of drugs > Ion channels > Voltage-gated ion channels > Potassium channels > KCNQ1

## Comment
- Class III antiarrhythmic agent

## Cross-references
- CAS: 83991-25-7
- PubChem: 124490498
- LigandBox: D09758
